COMMD1-CCDC93-C16orf62 complex
Homo sapiens, CORUM

COMMD1 is directly linked to early endosomes through its interaction with a protein complex. Endogenous COMMD1 coimmunoprecipitates with C16orf62 and CCDC93 in HEK293 cell lysates.

Functions: early endosome; copper ion homeostasis
Disease: COMMD1 deficiency results in defective copper homeostasis.
Cell line: HEK293 cells
Purification: coimmunoprecipitation
Reference: PMID 5355947

Subunits (3):
- VPS35L (VPS35 endosomal protein sorting factor like): VPS35 endosomal protein-sorting factor-like
- COMMD1 (copper metabolism domain containing 1): COMM domain-containing protein 1
- CCDC93 (CCC complex scaffolding subunit CCDC93): Coiled-coil domain-containing protein 93
